C5a-C6a:N1b+*-*+O6a:C1y+O5a-C1y+O6a
KEGG reaction class RC02559 (atom-type changes at the reaction centre, the different atoms and the matched atoms)

Substrate-product pairs
* Angiotensin II / Angiotensin (1-7)

Reactions
* Angiotensin II + H2O <=> Angiotensin (1-7) + L-Phenylalanine (R09535)
